microRNA: mmu-miR-1900
Species: Mus musculus
Database: miRTarBase
Content: experimentally tested microRNA to target interactions; genes are those of the organism named

Weak evidence from HITS-CLIP, PMID 21258322 (3):
Ttc38 Elovl2 Ubxn2b
